Reaction: aldehydo-N-acetyl-D-mannosamine + ATP = H(+) + ADP + aldehydo-N-acetyl-D-mannosamine 6-phosphate
Mass and charge balanced.

The same reaction in each source database:
- Rhea: aldehydo-N-acetyl-D-mannosamine + ATP = aldehydo-N-acetyl-D-mannosamine 6-phosphate + ADP + H(+)
- SABIO-RK: ATP + N-Acetyl-D-mannosamine = ADP + N-Acetyl-D-mannosamine 6-phosphate

Names: glucokinase; N-acetylglucosamine kinase; N-acylmannosamine kinase
EC numbers: 2.7.1.2 (glucokinase); 2.7.1.59 (N-acetylglucosamine kinase); 2.7.1.60 (N-acylmannosamine kinase)
Source identifiers: Rhea 25253, SABIO-RK 2597
MetaNetX MNXR152973
